Pathway figure: Metabolites, major metabolic pathways and pathway-related enzyme changes in palm oil-grown
Paper: Comparative metabolomics of Phialemonium curvatum as an omnipotent fungus cultivated on crude palm oil versus glucose. Arief Izzairy Zamani, et al. Microb Cell Fact. 2020;19:179. PMC7487481, F5
Possible Homo sapiens genes, matched automatically to the figure's text: PGM1, AMD1, CIT

Caption: Overview of the metabolites, major metabolic pathways and pathway-related enzyme changes in palm oil-grown. The metabolites (circle) and enzymes (box, KEGG code) are shown in colour. The major metabolic pathways are presented in oval. Dashed lines indicate multiple hidden steps in the pathway
